PPFIA1: innate immunity interactions
Curated in InnateDB. Organism: Homo sapiens.

- PPFIA1 interacts with PPP2R5D (physical association). pull down, T cell, embryonic kidney cell line, PMID 16189514; affinity chromatography technology, PMID 16189514